Curated chemical-gene interactions, Comparative Toxicogenomics Database
Organism: Homo sapiens

Interactions in context:
- Chlorides promotes the reaction [SLC22A6 protein results in increased uptake of the compound] (PMID 17353191)
- the compound binds to and affects the activity of SLC22A6 protein (PMID 17353191)
- the compound inhibits the reaction [SLC22A6 protein results in increased transport of 2-amino-3-(2-amino-2-carboxyethylsulfanyl-mercuricsulfanyl)-propionic acid] (PMID 15200431)
- the compound inhibits the reaction [SLC22A6 protein results in increased uptake of [mercuric oxide co-treated with Acetylcysteine]] (PMID 12606766)
- the compound promotes the reaction [SLC22A6 protein results in increased uptake of p-Aminohippuric Acid] (PMID 12472777)
- the compound promotes the reaction [SLC22A6 protein results in increased uptake of Uric Acid] (PMID 12472777)
- SLC22A6 protein results in increased uptake of the compound (PMID 17353191)
- SLC22A7 protein results in increased transport of the compound (PMID 15901346)
- SLC22A8 protein affects the transport of the compound (PMID 11306713)

Compound: Glutarates (MeSH D005977)
